Pathway: peptidoglycan biosynthesis
Organism: Trichormus variabilis (strain ATCC 29413 / PCC 7937) (Anabaena variabilis)

Class: Cell wall biogenesis

Member: D-alanine--D-alanine ligase, gene ddl (Ava_0360), UniProt Q3MGA0, EC 6.3.2.4
  2 D-alanine + ATP = D-alanyl-D-alanine + ADP + phosphate + H(+) [RHEA:11224]
  Cofactors: Mg(2+), Mn(2+)
  Location: Cytoplasm
  Function: Cell wall formation.
  Evidence for the pathway: by sequence model
Member: Phospho-N-acetylmuramoyl-pentapeptide-transferase, gene mraY (Ava_1267), UniProt Q3MDP5, EC 2.7.8.13
  UDP-N-acetyl-alpha-D-muramoyl-L-alanyl-gamma-D-glutamyl-meso-2,6-diaminopimeloyl-D-alanyl-D-alanine + di-trans,octa-cis-undecaprenyl phosphate = di-trans,octa-cis-undecaprenyl diphospho-N-acetyl-alpha-D-muramoyl-L-alanyl-D-glutamyl-meso-2,6-diaminopimeloyl-D-alanyl-D-alanine + UMP [RHEA:28386]
  Cofactors: Mg(2+)
  Location: Cell inner membrane; Multi-pass membrane protein
  Function: Catalyzes the initial step of the lipid cycle reactions in the biosynthesis of the cell wall peptidoglycan: transfers peptidoglycan precursor phospho-MurNAc-pentapeptide from UDP-MurNAc-pentapeptide onto the lipid carrier undecaprenyl phosphate, yielding undecaprenyl-pyrophosphoryl-MurNAc-pentapeptide, known as lipid I.
  Evidence for the pathway: by sequence model
Member: UDP-N-acetylglucosamine 1-carboxyvinyltransferase, gene murA (Ava_1435), UniProt Q3MD78, EC 2.5.1.7
  phosphoenolpyruvate + UDP-N-acetyl-alpha-D-glucosamine = UDP-N-acetyl-3-O-(1-carboxyvinyl)-alpha-D-glucosamine + phosphate [RHEA:18681]
  Location: Cytoplasm
  Function: Cell wall formation. Adds enolpyruvyl to UDP-N-acetylglucosamine.
  Evidence for the pathway: by sequence model
Member: UDP-N-acetylenolpyruvoylglucosamine reductase, gene murB (Ava_2321), UniProt Q3MAP7, EC 1.3.1.98
  UDP-N-acetyl-alpha-D-muramate + NADP(+) = UDP-N-acetyl-3-O-(1-carboxyvinyl)-alpha-D-glucosamine + NADPH + H(+) [RHEA:12248]
  Cofactors: FAD
  Location: Cytoplasm
  Evidence for the pathway: by sequence model
Member: UDP-N-acetylmuramate--L-alanine ligase, gene murC (Ava_2320), UniProt Q3MAP8, EC 6.3.2.8
  UDP-N-acetyl-alpha-D-muramate + L-alanine + ATP = UDP-N-acetyl-alpha-D-muramoyl-L-alanine + ADP + phosphate + H(+) [RHEA:23372]
  Location: Cytoplasm
  Evidence for the pathway: by sequence model
Member: UDP-N-acetylmuramoylalanine--D-glutamate ligase, gene murD (Ava_0793), UniProt Q3MF19, EC 6.3.2.9
  UDP-N-acetyl-alpha-D-muramoyl-L-alanine + D-glutamate + ATP = UDP-N-acetyl-alpha-D-muramoyl-L-alanyl-D-glutamate + ADP + phosphate + H(+) [RHEA:16429]
  Location: Cytoplasm
  Evidence for the pathway: by sequence model
Member: UDP-N-acetylmuramoyl-L-alanyl-D-glutamate--2,6-diaminopimelate ligase, gene murE (Ava_1147), UniProt Q3ME15, EC 6.3.2.13
  UDP-N-acetyl-alpha-D-muramoyl-L-alanyl-D-glutamate + meso-2,6-diaminopimelate + ATP = UDP-N-acetyl-alpha-D-muramoyl-L-alanyl-gamma-D-glutamyl-meso-2,6-diaminopimelate + ADP + phosphate + H(+) [RHEA:23676]
  Cofactors: Mg(2+)
  Location: Cytoplasm
  Evidence for the pathway: by sequence model
Member: UDP-N-acetylglucosamine--N-acetylmuramyl-(pentapeptide) pyrophosphoryl-undecaprenol N-acetylglucosamine transferase, gene murG (Ava_2890), UniProt Q3M935, EC 2.4.1.227
  di-trans,octa-cis-undecaprenyl diphospho-N-acetyl-alpha-D-muramoyl-L-alanyl-D-glutamyl-meso-2,6-diaminopimeloyl-D-alanyl-D-alanine + UDP-N-acetyl-alpha-D-glucosamine = di-trans,octa-cis-undecaprenyl diphospho-[N-acetyl-alpha-D-glucosaminyl-(1->4)]-N-acetyl-alpha-D-muramoyl-L-alanyl-D-glutamyl-meso-2,6-diaminopimeloyl-D-alanyl-D-alanine + UDP + H(+) [RHEA:31227]
  Location: Cell inner membrane; Peripheral membrane protein; Cytoplasmic side
  Evidence for the pathway: by sequence model
Member: Glutamate racemase, gene murI (Ava_1467), UniProt Q3MD46, EC 5.1.1.3
  L-glutamate = D-glutamate [RHEA:12813]
  Function: Provides the (R)-glutamate required for cell wall biosynthesis.
  Evidence for the pathway: by sequence model
